WNK3 (Homo sapiens): relations recorded in Comparative Toxicogenomics Database
Gene-to-gene relations here were derived automatically, often by joining two papers through a shared chemical. They need not mean that one gene acts on the other.

WNK3 has its expression controlled by NOG [PMID 27188386].
WNK3 is affected by Aflatoxin B2 alpha [PMID 30157460]; CGP 52608 [PMID 28238834]; FR900359 [PMID 37730182]; N-Nitrosopyrrolidine [PMID 32234424]; O-methyleugenol [PMID 32234424]; acrylamide [PMID 32763439]; aflatoxin B1 [PMID 20106945, 27153756]; all-trans-retinoic acid [PMID 21934132]; aristolochic acid A [PMID 33212167]; benzo[a]pyrene [PMID 27901495, 30157460, 32234424]; benzo[e]pyrene [PMID 30157460]; bis(2-ethylhexyl) phthalate [PMID 31163220]; cyclosporin A [PMID 20106945]; dorsomorphin [PMID 27188386]; entinostat [PMID 27188386]; methapyrilene [PMID 30157460]; paracetamol [PMID 26690555]; perfluorononanoic acid [PMID 32588087]; perfluorooctanoic acid [PMID 36326898]; trichostatin A [PMID 24935251, 26272509, 27188386]; valproic acid [PMID 23179753, 24383497, 25979313, 26272509, 27188386, 28001369 and 1 more].
WNK3 is in a complex with RORA.